Pathway figure: ATP homeostasis and signaling in plants
Paper: ATP homeostasis and signaling in plants. Jiaqi Xiao, et al. Plant Commun. 2024 Apr 8;5(4):100834. PMC11009363, F1
Candidate Homo sapiens genes, from OCR of the figure and alias matching: ATR

Caption: The network of pathways involved in maintaining homeostasis of the cellular ATP pool in plants.(A) Photosynthesis in chloroplasts dominates the energy contribution to the cellular ATP pool during the day. ATP molecules are transported for cellular utilization by ANT.(B) The mETC is responsible for the majority of ATP provision in the dark.(C) SnRK1α serves as a central energy-deficit sensor in plant cells. (1) Fluctuations in sugar level and ATP/ADP ratio are detected by SnRK1α, and a series of stress responses are induced. SnRK1α phosphorylates enzymes such as SPS, F2KP, NR, class Ⅱ TPS, SUSY, and INVs involved in carbon and nitrogen metabolism and disrupts the TOR kinase complex through interaction with RAPTOR and the FLZs, leading to growth arrest and autophagy activation. SnRK1α translocates to the cytoplasm from the nucleus in an SnRK2-dependent manner in response to ABA. (2) SnRK1α phosphorylates and destabilizes members of several TF families, including bZIP, ARF, MYB, bHLH, NAC, ABI, and WRKY TFs, to adjust the transcription of starvation genes and thus modulate the physiological responses to multiple stresses. SnRK1α phosphorylates bZIP to induce ETF/ETFQO and donate alternative reducing power for respiration through the BCAA catabolism pathway. (3) SnRK1α interacts with CDKE and acts as the mediator transcriptional coactivator complex to control nuclear gene transcription in response to mitochondrial dysfunction.(D) SnRK1α plays an essential role in retrograde signaling, which can lead to the activation of NAC, WRKY, and MYB to induce the expression of AOX and UCP directly, altering mitochondrial respiratory pathways. (4) SnRK1α participates in MAPK signaling by phosphorylating PTP1 and MAPK3/6, which can phosphorylate downstream TFs such as ABI4 to modulate AOX transcription. (5) L-type lectin receptor kinases (DORN1) are activated by eATP signaling molecules. Activated DORN1 directly phosphorylates the Raf-like MAPKKK ILK5 and subsequently triggers the MAPK cascade by activating MAPK3/6 to initiate plant stress responses.ARF, auxin response factor; MKK5, MAPK 5; PEP-PYR shuttle, phosphoenolpyruvate–pyruvate shuttle; PYL, pyrabactin resistance 1-like ABA receptor protein; PP2C, type 2C protein phosphatase; SOG, a NAC domain TF; TP-PGA shuttle, triose phosphate–phosphoglycerate shuttle.The figure was created using BioRender (https://biorender.com/).
